Organism: Homo sapiens
Source: CollecTRI2
Regulator class: candidate transcription cofactor
Content: signed links from curated resources and from text mining of abstracts (ExTRI2); counts in brackets are statements of an increase or a decrease

Activated targets (8):
- SOX2 (SRY-box transcription factor 2): ExTRI2; PMID 25901318
- CDKN1A (cyclin dependent kinase inhibitor 1A): ExTRI2; PMID 16924240
- TDG (thymine DNA glycosylase): ExTRI2; PMID 12505994
- TP53 (tumor protein p53): ExTRI2 (3 up, 0 down); PMID 16924240, 21742020, 21056989
- OGG1 (8-oxoguanine DNA glycosylase): ExTRI2; PMID 16957781
- POU5F1 (POU class 5 homeobox 1): ExTRI2; PMID 25901318
- XPC (XPC complex subunit, DNA damage recognition and repair factor): ExTRI2 (6 up, 0 down); PMID 21742020, 10873465, 8756644, 15336624, 9372923, 19538122, 28473198
- BAX (BCL2 associated X, apoptosis regulator): ExTRI2; PMID 16924240

Repressed targets (4):
- ACSM3 (acyl-CoA synthetase medium chain family member 3): ExTRI2; PMID 24823364
- APEX1 (apurinic/apyrimidinic endodeoxyribonuclease 1): ExTRI2; PMID 27262192
- GLB1 (galactosidase beta 1): ExTRI2; PMID 24823364
- MAP4K3 (mitogen-activated protein kinase kinase kinase kinase 3): ExTRI2; PMID 35106926

Regulator: RAD23B (RAD23 nucleotide excision repair protein B)
